guanosine deoxyribonucleotides de novo biosynthesis I

Source: MetaCyc pathway diagram

Processes:
1. a reduced thioredoxin + GDP => an oxidized thioredoxin + dGDP + H2O
   catalysed by: ribonucleoside-diphosphate reductase (ribonucleoside-diphosphate reductase, small subunit R4, ribonucleoside-diphosphate reductase, small subunit R2, ribonucleoside-diphosphate reductase, large subunit R1); ribonucleoside-diphosphate reductase (AT3G23580, AT2G21790); RDPR-I (NrdA, NrdB)
2. dGDP + ATP => dGTP + ADP
   catalysed by: nucleoside diphosphate kinase (NDK A, NDK B); AT4G09320; nucleoside diphosphate kinase; Ndk; Adk

Identifier: PWY-7226
